conserved hypothetical protein (PA3048); also called ycbY

Organism: Pseudomonas aeruginosa PAO1
Location: Cytoplasmic
General function: rRNA methylation, methylation
Specific function: RNA binding, rRNA (guanine-N2-)-methyltransferase activity, methyltransferase activity, nucleic acid binding

Reactions
23S-rRNA-guanine-2445 + S-Adenosylmethionine => 23S-RRNA-N2-METHYLGUANINE2445 + S-Adenosylhomocysteine + Hydrogen ion

Gene Ontology
Component: cytoplasm
Function: RNA binding; rRNA (guanine-N2-)-methyltransferase activity; methyltransferase activity; nucleic acid binding
Process: rRNA methylation; methylation